PhnF regulon
Mesorhizobium loti MAFF303099, RegPrecise 3

Biological process: Phosphonate utilization
Regulator family: GntR/Others
Regulator locus tag: mll3341
Regulog: PhnF - Rhizobiales
Regulator type: Transcription factor
Regulation mode: repressor
Size: 4 genes in 2 operons
Method: comparative genomics reconstruction; positions are relative to the first gene's start codon

Regulated operons:
- phnG-phnH-phnI. Site: TTGTCTATATCAATAGACAA at -44 (score 6.6). Genes: phnG (mlr3342): Methylphosphonate degradation complex, carbon-phosphorus lyase subunit PhnG; phnH (mlr3343): Methylphosphonate degradation complex, carbon-phosphorus lyase subunit PhnH; phnI (mlr3344): Methylphosphonate degradation complex, carbon-phosphorus lyase subunit PhnI.
- phnF. Site: TTGTCTATTGATATAGACAA at -96 (score 6.7). Genes: phnF (mll3341): Transcriptional regulator for phosphonate utilization, GntR family.
